Reaction: 2'-hydroxybiphenyl-2-sulfinate (CHEBI:18218) + water (CHEBI:15377) => biphenyl-2-ol (CHEBI:17043) + hydron (CHEBI:15378) + sulfite (CHEBI:17359)

Catalytic residues:
- Arg70 (Arg70 in PDB 2de2 chain A, CATH 3.40.190.10): hydrogen bond donor
- His60 (His60 in PDB 2de2 chain A, CATH 3.40.190.10): electrostatic stabiliser, hydrogen bond acceptor, hydrogen bond donor
- Gly73 (Gly73 in PDB 2de2 chain A, CATH 3.40.190.10), main: electrostatic stabiliser, hydrogen bond acceptor
- Ser25 (Ser25 in PDB 2de2 chain A, CATH 3.40.190.10): hydrogen bond donor
- Cys27 (Cys27 in PDB 2de2 chain A, CATH 3.40.190.10): nucleophile, proton acceptor, proton donor

Mechanism proposal 1 (rating 3 of 3): In this mechanism the Cys27 performs a electrophilic aromatic substitution of the SO2 group. The reaction is starts by the hydrogen bond network consisting of Arg70, His60, Ser25 and Gly73(main-C) anchoring the sulfinate group. This allows Cys27 to donate a proton and cleave the bond between the SO2 and the rest of the substrate. he resulting SO2 is also protected by the hydrogen bond network from reacting with Cys27. A water molecule is then deprotonated by Cys27 and the remaining hydroxide bonds with sulfur dioxide. This forms the final hydrogen sulfite product and returns Cys27 to its native state.
Step 1. The Cys27 proton moves toward the electrophilic carbon of HBPS and displaces the sulfinate group, leaving Cys27 deprotonated. Arg70, His60, Ser25 and Gly73(main chain oxygen) create a hydrogen bond network that allows the sulfinate to be displaced by anchoring it to the active site.
Step 2. A water molecule is deprotonated by the negatively charged Cys27. His60 and Gly73(main-C) form a stabilising structure for the negatively charged Cys27. The hydroxide molecule attacks the sulfur dioxide, creating the second product of the catalysis.
Chemical components: bimolecular nucleophilic addition, overall product formed, rate-determining step, bimolecular electrophilic substitution, overall reactant used, proton transfer
References: doi:https://doi.org/10.1021/acscatal.0c03122; doi:https://doi.org/10.1074/jbc.M602974200; doi:10.1016/s0167-4838(02)00365-5

Mechanism proposal 2 (rating 1 of 3): This reaction is a nucleophilic substitution of the SO2 group through formation of a thiosulfonate-like intermediate. A proton from Cys27 is added to the sulfinate group and the nucleophilic sulfur of the Cys27 creates a covalent bond to the substrate by binding to the sulfinate sulfur. The sulfinate group is anchored by several residues which together form a hydrogen bond network; residues Arg70, Gly73, His60 and Ser25. The next step a water molecule bonds with the sulfinate after leaving a proton to Cys27, regenerating the active site and releasing the sulfinate group from the rest of the substrate. This mechanism was found unfavourable because of the six times larger energy barrier needed for it to happen.
Step 1. Cys27 donates a proton to the oxygen on the sulfinate group and attacks the sulfur creating a S-S bond. The sulfinate is anchored by a hydrogen bond network consisting og His60, Arg70, Ser25 and Gly73.
Step 2. A water molecule is deprotonated by Cys27 and in the same time the resulting hydroxide molecule attacks the sulfinate group, removing it from the rest of the substrate.
Chemical components: bimolecular nucleophilic addition, overall product formed, bimolecular electrophilic substitution, overall reactant used, proton transfer
References: doi:https://doi.org/10.1021/acscatal.0c03122; doi:https://doi.org/10.1074/jbc.M602974200; doi:10.1016/s0167-4838(02)00365-5

The enzyme is 2'-hydroxybiphenyl-2-sulfinate desulfinase (EC 3.13.1.3), M-CSA entry 971. Reference protein: dszB (P54997) of Rhodococcus qingshengii.
Part of a bacerial 4S pathway that removes covalently bound sulfur from dibenzothiophene (DBT) without breaking carbon-carbon bonds. This enzymatic system employs four different enzymes (DszA, DszB, DszC, and DszD) to work sequentially in order to oxidize the C−S bond and remove the oxidized sulfur as HSO3-. Bacteria use the oxidized sulfur for their anabolic needs such as producing sulfur-containing amino acids. DszB naturally metabolizes 2′-hydroxybiphenyl-2-sulfinate (HBPS) into biphenyl-2-ol without using cofactors. This reaction might be useful in the future for the processing of crude oil in a more environmentally friendly and lucrative way.
